Possible Drosophila melanogaster genes, matched automatically to the figure's text: FucTA, FucT6, fdl, man, mu-F

Caption: Pathways for N-linked glycan fucosylation in Drosophila. N-acetylglucosaminyltransferase I (GlcNAc-TI) adds N-acetylglucosamine to the high-mannose glycan Man5GlcNAc2 on glycoproteins transported to the Golgi, resulting in glycans with the composition Man5GlcNAc3. This octasaccharide is substrate for the production of all hybrid, complex, and paucimannose N-glycans in the Drosophila embryo. Two shorthand nomenclatures are in general use to describe glycan structures that derive from Man5GlcNAc3, also known as NM5N2 (Man5Gn; alternative names are in parentheses). Following trimming by Golgi mannosidases (Golgi Man’ase), the NM3N2 (MGn) glycan and its monofucosylated derivative NM3N2F6 (MGnF6) are substrates for production of the HRP epitopes, NM3N2F3 (MGnF3) and NM3N2F2 (MGnF3F6), which are found in very low prevalence in the embryo. The major pathway for HRP epitope synthesis is initiated by addition of fucose (Fuc) in α6-linkage to NM3N2 (MGn) by Fucosyltransferase 6 (FucT6), followed by addition of α3-linked Fuc, which is catalyzed by Fucosyltransferase A (FucTA) in vitro. FucTA prefers substrates already containing α6-linked Fuc; thus, most α3-fucosylated glycans are difucosylated. The hexosaminidase known as “Fused lobes” (Fdl) removes non-reducing terminal GlcNAc to produce paucimannose glycans such as M3N2F6 (MMF6) or M3N2F2 (MMF3F6). An unidentified mannosidase activity (Man’ase) removes an additional Man residue from the M3N2F6 (MMF6) structure to generate M2N2F6 (MUF6). The boxed glycans are a subset of the HRP epitopes that have been detected in Drosophila embryos, of which M3N2F2 (MMF3F6) is the most prevalent. Graphical representations of glycans are consistent with the nomenclature of the Consortium for Functional Glycomics.
Paper: Neural-specific α3-fucosylation of N-linked glycans in the Drosophila embryo requires Fucosyltransferase A and influences developmental signaling associated with O-glycosylation. Dubravko Rendić, et al. Glycobiology. 2010 Nov;20(11):1353-1365. PMC2980953, F1
Pathway figure: Pathways for N-linked glycan fucosylation in Drosophila
